Reaction: L-histidine + L-lysine + L-aspartate = Aspartyl-Lysyl-Histidine + 2 H2O
Mass and charge balanced.
Compounds:
- L-histidine (MNXM1107769; chebi:57595), C6H9N3O2, charge 0, SMILES [NH3+][C@@H](CC1=CNC=N1)C(=O)[O-]
- L-lysine (MNXM1364268; chebi:32551), C6H15N2O2, charge 1, SMILES [NH3+]CCCC[C@H]([NH3+])C(=O)[O-]
- L-aspartate (MNXM1364497; chebi:29991), C4H6NO4, charge -1, SMILES [NH3+][C@@H](CC(=O)[O-])C(=O)[O-]
- Aspartyl-Lysyl-Histidine (MNXM744654; biggM:asplyshis), C16H26N6O6, charge 0, SMILES [NH3+]CCCC[C@H](NC(=O)[C@H]([NH3+])CC(=O)[O-])C(=O)N[C@H](CC1=CNC=N1)C(=O)[O-]
- H2O (WATER; mnx:WATER), H2O, charge 0, SMILES [H]O[H]

The same reaction in each source database:
- BiGG: L-Aspartate + L-Histidine + L-Lysine = 2 H2O H2O + Aspartyl-Lysyl-Histidine
- VMH: 2 Water + Aspartyl-Lysyl-Histidine => L-aspartate + L-lysine + L-histidine

Names: Metabolism (Formation/Degradation) of AspLysHis

Source identifiers: BiGG ASPLYSHISr, VMH ASPLYSHISr
MetaNetX MNXR154802
